STMN1 (Homo sapiens): relations recorded in Comparative Toxicogenomics Database
Pathway Commons computed the links between genes from records about chemicals. Many just mean that two genes share a chemical or a treatment in the cited papers.

STMN1 changes the state of CASP9 [PMID 20657188].
STMN1 has its expression controlled by FGF2 [PMID 37664457]; NAT10 [PMID 35877022].
STMN1 has its state changed by AQP7 [PMID 11972053, 32406909]; AQP9 [PMID 11972053, 19341753, 32406909]; AS3MT [PMID 28537708, 32406909]; CTSL [PMID 23968587, 32406909]; GSTO1 [PMID 16930657, 32406909]; PNP [PMID 12928150, 19248796, 32406909]; SLCO1B1 [PMID 16479312, 32406909].
STMN1 is affected by (-)-epigallocatechin 3-gallate [PMID 31195006]; 17beta-estradiol [PMID 16474171, 16514628, 19167446, 23019147, 27026707, 31614463]; 2,3,7,8-tetrachlorodibenzodioxine [PMID 15034205, 19465110, 19684285, 20385220, 20959002, 21496263]; 3,3'-Thiobispropanoic acid [PMID 20332019]; Aflatoxin B2 alpha [PMID 30157460]; Arsenic Trioxide [PMID 19364129, 20657188]; Bisphenol B [PMID 34186270]; Copper [PMID 16391388, 20971185, 30556269, 30911355]; Cuprizon [PMID 34122009]; Dasatinib [PMID 20579391]; Enterolactone [PMID 19167446]; LY294002 [PMID 20657188]; N(alpha)-methyl-L-tryptophan [PMID 31054353]; N-Nitrosopyrrolidine [PMID 32234424]; Resveratrol [PMID 18089832, 19167446, 22349766]; afimoxifene [PMID 16514628]; aflatoxin B1 [PMID 20106945, 27153756, 28458013, 30157460]; all-trans-retinoic acid [PMID 17218384]; androgen [PMID 17455228]; arsenite(3-) [PMID 32406909]; atrazine [PMID 25275270]; azathioprine [PMID 22623647]; azoxystrobin [PMID 33512557]; benzo[a]pyrene [PMID 15034205, 19770486, 20064835, 20385220, 21569818, 27901495 and 2 more]; bisphenol A [PMID 16474171, 19490990, 25047013, 25181051, 29275510, 30903817 and 3 more].
STMN1 is affected by bisphenol F [PMID 34186270]; cadmium atom [PMID 16440303, 33040242]; cadmium dichloride [PMID 16440303]; caffeine [PMID 35688186]; calcitriol [PMID 21592394]; cannabidiol [PMID 34122009]; carbamazepine [PMID 24752500]; chelator [PMID 30911355]; cisplatin [PMID 21924258, 27392435]; cobalt dichloride [PMID 19320972]; copper(II) sulfate [PMID 19549813]; coumestrol [PMID 19167446]; cyclosporin A [PMID 20106945, 21632981, 25562108]; diclofenac [PMID 24752500]; dicrotophos [PMID 28302478]; doxorubicin [PMID 28608983, 29385562, 29803840]; fulvestrant [PMID 16514628]; genistein [PMID 16474171]; geraniol [PMID 27683099]; isobutanol [PMID 29432896]; ivermectin [PMID 32959892]; leflunomide [PMID 24136188, 28988120]; lucanthone [PMID 21148553]; methylparaben [PMID 31745603]; palbociclib [PMID 22869556].
STMN1 is affected by paracetamol [PMID 22230336]; perfluorooctanoic acid [PMID 26879310, 37738295]; picoxystrobin [PMID 33512557]; piroxicam [PMID 21858171]; polychlorobiphenyl [PMID 16474171]; potassium nitrate [PMID 15878651]; propanal [PMID 26079696]; quercetin [PMID 15221776]; raloxifene hydrochloride [PMID 16514628]; retinoid [PMID 28886987]; rotenone [PMID 33512557]; sertraline [PMID 24865413]; sodium arsenite [PMID 21503876, 28589171, 29301061, 30528433]; sunitinib [PMID 31533062]; tert-butyl hydroperoxide [PMID 15336504]; testosterone [PMID 21592394]; thapsigargin [PMID 22378314]; triphenyltin analog [PMID 31634547]; troglitazone [PMID 19140230]; tunicamycin [PMID 22378314]; uranium atom [PMID 15672453]; vorinostat [PMID 20543569]; zoledronic acid [PMID 24714768].
STMN1 is in a complex with G3BP1.